S100a9 (MGI:MGI:1338947)
Organism: Mus musculus
Type: Gene Ontology causal activity model

Annotated activities:
- S100a9 acts causally upstream of or within regulation of integrin biosynthetic process [mutant phenotype: PMID 12529407]
- S100a9 acts causally upstream of or within astrocyte development [genetic interaction: PMID 22577135]
- S100a9 acts causally upstream of or within positive regulation of peptide secretion (occurs in lung) [direct assay, mutant phenotype: PMID 18820689]
- S100a9 acts causally upstream of or within actin cytoskeleton organization [mutant phenotype: PMID 12529407]
- S100a9 acts causally upstream of or within positive regulation of peptide secretion [direct assay, mutant phenotype: PMID 18820689]
- S100a9 acts causally upstream of or within leukocyte chemotaxis [mutant phenotype: PMID 12529407]